phorbol-12-myristate
Mus musculus, Comparative Toxicogenomics Database, MeSH C119222

Phorbol-12-myristate results in decreased activity of protein:
- Nr1i2 (PMID 15710363)

Interactions in context:
- phorbol-12-myristate inhibits the reaction [Pregnenolone Carbonitrile results in increased expression of CYP3A11 mRNA] (PMID 15710363)
- phorbol-12-myristate promotes the reaction [NR1I2 protein binds to NCOR1 protein] (PMID 15710363)
